Compound: Mas7
KEGG compound C15944

Properties:
  Sequence: Ile Asn Leu Lys Ala Leu Ala Ala Leu Ala Lys Ala Leu Leu-NH2
  Type: Peptide

Cross-references:
  PubChem: 47205260
  ChEBI: 80197
  NIKKAJI: J2.799.534I
